D-alanine biosynthesis in Streptococcus pyogenes serotype M4 (strain MGAS10750)

Class: Amino-acid biosynthesis

Sub-pathway: D-alanine from L-alanine
Step 1 of 1: Alanine racemase, gene alr (MGAS10750_Spy1591), UniProt Q1J545, EC 5.1.1.1
  L-alanine = D-alanine [RHEA:20249]
  Cofactors: pyridoxal 5'-phosphate
  Evidence for the pathway: by sequence model
